2-Octaprenyl-6-methoxyphenol (cpd03446) in ModelSEED biochemistry

formula C47H72O2, charge 0, mass 668.0; SMILES COc1cccc(C/C=C(\C)CC/C=C(\C)CC/C=C(\C)CC/C=C(\C)CC/C=C(\C)CC/C=C(\C)CC/C=C(\C)CCC=C(C)C)c1O; InChIKey MARGKPIMNMASKJ-CMAXTTDKSA-N

Synonyms: 2-methoxy-6-(all-trans-octaprenyl)phenol; 2-methoxy-6-all-trans-octaprenylphenol; 2-methoxy-6-[(2E,6E,10E,14E,18E,22E,26E)-3,7,11,15,19,23,27,31-octamethyldotriaconta-2,6,10,14,18,22,26,30-octaen-1-yl]phenol; 6-methoxy-2-octaprenylphenol

KEGG C05812; MetaCyc 2-OCTAPRENYL-6-METHOXYPHENOL; ChEBI 1235; BiGG 2omph

Formed in:
- S-Adenosyl-L-methionine + 2-Octaprenyl-6-hydroxyphenol <=> S-Adenosyl-homocysteine + H+ + 2-Octaprenyl-6-methoxyphenol (rxn03395, EC 2.1.1.222)
- H+ + 3-(3,7,11,15,19,23-octamethyltetracosa-2,6,10,14,18,22-hexaenyl) -4-hydroxy-5-methoxy-benzoic acid => CO2 + 2-Octaprenyl-6-methoxyphenol (rxn25479, EC 4.1.1.-)
Consumed in:
- NADPH + O2 + 2-Octaprenyl-6-methoxyphenol => H2O + NADP + H+ + 2-Octaprenyl-6-methoxy-1,4-benzoquinone (rxn03396, EC 1.14.13.-)
- 0.5 O2 + 2-Octaprenyl-6-methoxyphenol => 2-Octaprenyl-6-methoxy-1,4-benzoquinol (rxn09042)
- 3 H2O + 2 ATP + NAD + 2-Octaprenyl-6-methoxyphenol <=> NADH + 2 ADP + 2 Phosphate + 3 H+ + 2-Octaprenyl-6-methoxy-1,4-benzoquinol (rxn09043)
- O2 + 2-Octaprenyl-6-methoxyphenol => H2O + 2-Octaprenyl-6-methoxy-1,4-benzoquinone (rxn12224)
- NADPH + O2 + H+ + 2-Octaprenyl-6-methoxyphenol => H2O + NADP + 2-Octaprenyl-6-methoxy-1,4-benzoquinol (rxn17394, EC 1.14.13.-)
- NADPH + O2 + 2-Octaprenyl-6-methoxyphenol => H2O + NADP + ADP + 2-Octaprenyl-6-methoxy-1,4-benzoquinone (rxn31692, EC 1.14.13.-)